MNXR184018: reaction in the MetaNetX namespace

Reaction: Reduced flavin + O2 + (E)-coniferol = Flavin + H2O
Not balanced or not checked.
Compounds:
- Reduced flavin (MNXM728242; seedM:cpd21035), C12H11N4O2*, charge 0, SMILES [*]N1C2=CC(C)=C(C)C=C2NC2C(=O)NC(=O)N=C21
- O2 (MNXM735438; chebi:15379), O2, charge 0, SMILES O=O
- (E)-coniferol (MNXM880; chebi:17745), C10H12O3, charge 0, SMILES COC1=CC(/C=C/CO)=CC=C1O
- Flavin (MNXM729101; seedM:cpd11630), C12H9N4O2*, charge 0, SMILES [*]N1C2=CC(C)=C(C)C=C2N=C2C(=O)NC(=O)N=C21
- H2O (WATER; mnx:WATER), H2O, charge 0, SMILES [H]O[H]

The same reaction in each source database:
- ModelSEED rxn41380: O2 + Coniferol + Reduced flavin = H2O + Flavin
